NOC2L: innate immunity interactions
Curated in InnateDB. Organism: Homo sapiens.

EED physically associates with NOC2L (physical association). anti bait coimmunoprecipitation, epithelial cell, prostate gland, PMID 24457600